Pheromone response and negative feedback
MAPK modulation of yeast pheromone signaling output and the role of phosphorylation sites in the scaffold protein Ste5. Matthew J. Winters, et al. Mol Biol Cell. 2019 Apr 1;30(8):1037-1049. PMC6589907, FIGURE 1:

Pheromone response and negative feedback. (A) The pheromone response pathway. Binding of pheromone to the GPCR triggers dissociation of the G protein heterotrimer (Gαβγ). The free Gβγ dimer then stimulates membrane recruitment of the scaffold protein, Ste5. A cascade of kinase activation ultimately activates the MAPK Fus3, which stimulates both downstream mating responses and negative feedback, which dampens the response. Ste5 is one of several targets of Fus3-mediated negative feedback. (B) Domain structure of Ste5. Names of domains and motifs are shown below the linear structure, and their binding targets are indicated above. SP/TP motifs, which represent minimal phosphorylation sites for MAPKs and CDKs, are marked in red. (C) Ste5 has two clusters of SP/TP sites. The central cluster was originally implicated as a target of Fus3 negative feedback. In those studies, the Thr and Ser sites were mutated to nonphosphorylatable Val and Ala residues, designated 2V2A (or “abcd” in ), as well as to phosphomimetic Glu residues, designated 4E (or “EFGH” in ).

Possible Homo sapiens genes, matched automatically to the figure's text: NEUROG1, PPT1, MAPK14, MAPK1, MAPK3, PAK4, PAK1, MAPK11, MAPK9, MAPK10, MAPK13, MAPK12, MAP2K3, NMUR1, MAPK8, MAP2K6, MAP2K7, MAP2K4, PAK6, PAK5, PAK2, PAK3, TPP1, STK24, MAP2K5
